One subsystem of OptFlux repository model iCce806, a genome-scale metabolic model of an organism that the file does not name: 41 reactions and 83 genes.

1. N acetyl D mannosamine proton symport
   N Acetyl D mannosamine [extracellular] + H [extracellular] -> N Acetyl D mannosamine [cytosol] + H+ [cytosol]

2. arsenite transporter via uniport
   Arsenite [cytosol] -> Arsenite [extracellular]
   Genes: (cce_3000) or (cce_0065)

3. Arsenite transporting ATPase, EC 3.6.3.16
   Arsenite [cytosol] + ATP [cytosol] + H2O [cytosol] -> ADP [cytosol] + Arsenite [extracellular] + H+ [cytosol] + Phosphate [cytosol]
   Genes: cce_4475

4. L asparagine transport via proton symport
   L Asparagine [extracellular] + H [extracellular] -> L Asparagine [cytosol] + H+ [cytosol]

5. L aspartate transport via proton symport
   L Aspartate [extracellular] + H [extracellular] -> L Aspartate [cytosol] + H+ [cytosol]

6. CO2 transport out via diffusion
   CO2 [extracellular] <-> CO2 [cytosol]

7. Cobalt transport via ABC system
   ATP [cytosol] + Co2 [extracellular] + H2O [cytosol] -> ADP [cytosol] + Co2+ [cytosol] + H+ [cytosol] + Phosphate [cytosol]
   Genes: cce_0342 and cce_1531 and cce_4071

8. cobalt transport in out via permease no H
   Co2+ [cytosol] <-> Co2 [extracellular]
   Genes: (cce_2010) or (cce_0544)

9. Copper export via ATPase
   ATP [cytosol] + Cu2+ [cytosol] + H2O [cytosol] -> ADP [cytosol] + Cu2 [extracellular] + H+ [cytosol] + Phosphate [cytosol]
   Genes: (cce_1700) or (cce_4385) or (cce_1917) or (cce_1010)

10. ethanol transport in out via diffusion
   Ethanol [extracellular] <-> Ethanol [cytosol]

11. iron II transport via ABC system
   ATP [cytosol] + Fe2 [extracellular] + H2O [cytosol] -> ADP [cytosol] + Fe2+ [cytosol] + H+ [cytosol] + Phosphate [cytosol]
   Genes: (cce_0575) or (cce_0032)

12. iron III transport via ABC system
   ATP [cytosol] + Fe3 [extracellular] + H2O [cytosol] -> ADP [cytosol] + Fe3+ [cytosol] + H+ [cytosol] + Phosphate [cytosol]
   Genes: cce_3801 and cce_2632 and cce_2054

13. formate transport via diffusion
   Formate [extracellular] <-> Formate [cytosol]

14. L glutamine transport via ABC system
   ATP [cytosol] + L Glutamine [extracellular] + H2O [cytosol] -> ADP [cytosol] + L Glutamine [cytosol] + H+ [cytosol] + Phosphate [cytosol]
   Genes: cce_4577

15. glycerol transport in out via diffusion reversible
   Glycerol [cytosol] <-> Glycerol [extracellular]

16. H2O transport via diffusion
   H2O [extracellular] <-> H2O [cytosol]

17. hydrogen_transport
   H2 [cytosol] <-> H2 [extracellular]

18. Sodium dependent bicarbonate transport
   Bicarbonate [extracellular] + Sodium [extracellular] -> Bicarbonate [cytosol] + Sodium [cytosol]
   Genes: cce_2939

19. Bicarbonate transport system via ABC transporter
   ATP [cytosol] + H2O [cytosol] + Bicarbonate [extracellular] -> ADP [cytosol] + H+ [cytosol] + Bicarbonate [cytosol] + Phosphate [cytosol]
   Genes: cce_0303 and cce_0304 and cce_0305 and cce_0302

20. potassium transport out via proton antiport
   H [extracellular] + K+ [cytosol] -> H+ [cytosol] + K [extracellular]
   Genes: (cce_3637) or (cce_0091)

21. potassium irreversible transport via proton symporter
   H [extracellular] + K [extracellular] -> H+ [cytosol] + K+ [cytosol]
   Genes: cce_0389

22. potassium transport via voltage gated ion channel
   K [extracellular] <-> K+ [cytosol]
   Genes: cce_2439

23. magnesium transport in out via permease no H
   Mg [cytosol] <-> Mg [extracellular]
   Genes: (cce_2697) or (cce_0544)

24. manganese transport via ABC system
   ATP [cytosol] + H2O [cytosol] + Mn2 [extracellular] -> ADP [cytosol] + H+ [cytosol] + Mn2+ [cytosol] + Phosphate [cytosol]
   Genes: (cce_1240 and cce_1242 and cce_1241) or (cce_1485 and cce_1486 and cce_1484)

25. molybdate transport via ABC system
   ATP [cytosol] + H2O [cytosol] + Molybdate [extracellular] -> ADP [cytosol] + H+ [cytosol] + Molybdate [cytosol] + Phosphate [cytosol]
   Genes: cce_0578 and cce_0847 and cce_0844

26. nitrogen transport diffusion
   N2 [extracellular] <-> N2 [cytosol]

27. sodium transport out via proton antiport
   H [extracellular] + Sodium [cytosol] -> H+ [cytosol] + Sodium [extracellular]
   Genes: (cce_1688) or (cce_1996) or (cce_4053) or (cce_1895) or (cce_4584) or (cce_2737) or (cce_2468) or (cce_4704)

28. ammonium transport via diffusion
   Ammonium [extracellular] <-> Ammonium [cytosol]
   Genes: (cce_3261) or (cce_1619)

29. nickel transport via ABC system
   ATP [cytosol] + H2O [cytosol] + Ni2 [extracellular] -> ADP [cytosol] + H+ [cytosol] + Ni2+ [cytosol] + Phosphate [cytosol]
   Genes: cce_0342 and cce_1531 and cce_4071

30. nitrite transport in via proton symport reversible
   H [extracellular] + Nitrite [extracellular] <-> H+ [cytosol] + Nitrite [cytosol]
   Genes: cce_1222

31. nitrate transport in via proton symport
   H [extracellular] + Nitrate [extracellular] <-> H+ [cytosol] + Nitrate [cytosol]
   Genes: cce_1222

32. O2 transport in via diffusion
   O2 [extracellular] <-> O2 [cytosol]

33. phosphate transport via ABC system
   ATP [cytosol] + H2O [cytosol] + Phosphate [extracellular] -> ADP [cytosol] + H+ [cytosol] + 2 Phosphate [cytosol]
   Genes: (cce_5197 and cce_1165 and cce_3984 and cce_1859 and cce_5189 and cce_0884 and cce_0887 and cce_1164 and cce_5190 and cce_3982 and cce_1139 and cce_0885 and cce_0882) or (cce_1165 and cce_1164 and cce_1163 and cce_1166) or (cce_0884 and cce_0885 and cce_0883 and cce_0886)

34. Na Proline L symporter
   Sodium [extracellular] + L Proline [extracellular] -> Sodium [cytosol] + L Proline [cytosol]
   Genes: cce_3119

35. sulfate transport in via proton symport
   H [extracellular] + Sulfate [extracellular] -> H+ [cytosol] + Sulfate [cytosol]
   Genes: (cce_0825) or (cce_3483) or (cce_1689)

36. sulfate transport via ABC system
   ATP [cytosol] + H2O [cytosol] + Sulfate [extracellular] -> ADP [cytosol] + H+ [cytosol] + Phosphate [cytosol] + Sulfate [cytosol]
   Genes: cce_3826 and cce_3830 and cce_3828 and cce_3827

37. tungstate_transporter
   ATP [cytosol] + H2O [cytosol] + tungstate [extracellular] <-> ADP [cytosol] + H+ [cytosol] + Phosphate [cytosol] + tungstate [cytosol]
   Genes: cce_3016

38. zinc transport in via ABC system
   ATP [cytosol] + H2O [cytosol] + Zinc [extracellular] -> ADP [cytosol] + H+ [cytosol] + Phosphate [cytosol] + Zinc [cytosol]
   Genes: (cce_2961 and cce_2963 and cce_2962) or (cce_4861 and cce_4860 and cce_4862)

39. calcium transport via ABC system
   ATP [cytosol] + Calcium [extracellular] + H2O [cytosol] -> ADP [cytosol] + Calcium [cytosol] + H+ [cytosol] + Phosphate [cytosol]
   Genes: cce_0846

40. calcium efflux via ABC system
   ATP [cytosol] + Calcium [cytosol] + H2O [cytosol] -> ADP [cytosol] + Calcium [extracellular] + H+ [cytosol] + Phosphate [cytosol]
   Genes: cce_3916

41. calcium transport out via proton antiporter
   Calcium [cytosol] + H [extracellular] -> Calcium [extracellular] + H+ [cytosol]
   Genes: cce_1760

Subsystem: Transport